manganese chloride
Paracentrotus lividus, Comparative Toxicogenomics Database, MeSH C025340

Manganese chloride results in increased expression of mRNA:
- FGF9/16/20, HSP-1, MSP130, P16, SM30A, SPP19L (PMID 25181703)

Manganese chloride affects the expression of mRNA:
- MSP130 (PMID 21659617)

Manganese chloride results in decreased expression of mRNA:
- SM30A (PMID 21659617)

Interactions in context:
- [manganese chloride co-treated with 1-(2-trifluoromethylphenyl)imidazole] results in decreased expression of FGF9/16/20 mRNA (PMID 25181703)
- manganese chloride results in increased phosphorylation of and results in increased activity of MAPK1 protein (PMID 21659617)
